MNXR149546: R06365

Reaction: dihydrostreptomycin 6-phosphate (MNXM2517) + NDP (MNXM735704) = O-(1->4)-alpha-L-dihydrostreptosyl-streptidine 6-phosphate (MNXM3324) + NDP-N-methyl-L-glucosamine (MNXM7590)
Not balanced or not checked.
Compounds:
- dihydrostreptomycin 6-phosphate (MNXM2517; chebi:57797), C21H43N7O15P, charge 1, SMILES C[NH2+][C@@H]1[C@H](O[C@H]2[C@H](O[C@H]3[C@H](O)[C@@H](OP(=O)([O-])[O-])[C@H](NC(N)=[NH2+])[C@@H](O)[C@@H]3NC(N)=[NH2+])O[C@@H](C)[C@]2(O)CO)O[C@@H](CO)[C@H](O)[C@H]1O
- NDP (MNXM735704; seedM:cpd00354), C5H9O10P2*, charge -2, SMILES [*][C@@H]1O[C@H](COP(=O)([O-])OP(=O)([O-])O)[C@@H](O)[C@H]1O
- O-(1->4)-alpha-L-dihydrostreptosyl-streptidine 6-phosphate (MNXM3324; chebi:58082), C14H29N6O11P, charge 0, SMILES C[C@@H]1O[C@@H](O[C@H]2[C@H](O)[C@@H](OP(=O)([O-])[O-])[C@H](NC(N)=[NH2+])[C@@H](O)[C@@H]2NC(N)=[NH2+])[C@H](O)[C@@]1(O)CO
- NDP-N-methyl-L-glucosamine (MNXM7590; chebi:7429), C12H24NO14P2*, charge 0, SMILES [*][C@@H]1O[C@H](COP(=O)(O)OP(=O)(O)O[C@H]2O[C@@H](CO)[C@H](O)[C@@H](O)[C@@H]2NC)[C@@H](O)[C@H]1O

The same reaction in each source database:
- ModelSEED rxn04233 (R06365): O-1,4-alpha-L-Dihydrostreptosyl-streptidine 6-phosphate + NDP-N-methyl-L-glucosamine = NDP + Dihydrostreptomycin 6-phosphate
